Selenocysteinyl-tRNA(Sec) biosynthesis in Herminiimonas arsenicoxydans

Class: Aminoacyl-tRNA biosynthesis

Sub-pathway: L-seryl-tRNA(Sec) from L-serine and tRNA(Sec)
Step 1 of 1: Serine--tRNA ligase, gene serS (HEAR1022), UniProt A4G3W7, EC 6.1.1.11
  tRNA(Ser) + L-serine + ATP = L-seryl-tRNA(Ser) + AMP + diphosphate + H(+) [RHEA:12292]
  tRNA(Sec) + L-serine + ATP = L-seryl-tRNA(Sec) + AMP + diphosphate + H(+) [RHEA:42580]
  Location: Cytoplasm
  Function: Catalyzes the attachment of serine to tRNA(Ser). Is also able to aminoacylate tRNA(Sec) with serine, to form the misacylated tRNA L-seryl-tRNA(Sec), which will be further converted into selenocysteinyl-tRNA(Sec).
  Evidence for the pathway: by sequence model
